TGF_beta_Receptor (part 1 of 2)

Organism: Homo sapiens
Source: NetPath / Institute of Bioinformatics

Steps (the source gives no order; links and order are inferred where one step's product is used by another), 417 in all:

Reaction 1: Transport
Inputs: SMAD3 [cytoplasm]
Outputs: SMAD3 [Nucleus]
References, PMID: 12191474, 15623506, 17591695, 12917407, 18568018, 19768112
Next: step 2

Reaction 2: Transport
Inputs: SMAD3 [Nucleus]
Outputs: SMAD3 [cytoplasm]
References, PMID: 12191474
Next: step 1, step 3, step 4

Reaction 3: Ubiquitination
Inputs: SMAD3
Outputs: SMAD3 {ubiquitinated lysine}
Location: cytoplasm
Enzyme or catalyst: PJA1
References, PMID: 16247473

Reaction 4: Phosphorylation
Inputs: SMAD3
Outputs: SMAD3 {phosphorylated}
Location: cytoplasm
Enzyme or catalyst: PDK1
References, PMID: 17327236

Reaction 5: Transport
Inputs: SMAD4 [cytoplasm]
Outputs: SMAD4 [Nucleus]
References, PMID: 12191474, 11074002, 12917407, 12808092, 18568018
Next: step 6

Reaction 6: Transport
Inputs: SMAD4 [Nucleus]
Outputs: SMAD4 [cytoplasm]
References, PMID: 12191474, 11074002
Next: step 5, step 7

Reaction 7: Phosphorylation
Inputs: SMAD4
Outputs: SMAD4 {phosphorylated}
Location: cytoplasm
Enzyme or catalyst: CAMK2D:CAMK2G:CAMK2B:CAMK2A
Where:
  CAMK2D:CAMK2G:CAMK2B:CAMK2A = complex of CAMK2D, CAMK2G, CAMK2B, CAMK2A
References, PMID: 11027280

Reaction 8: Transport
Inputs: SMAD2 [Nucleus]
Outputs: SMAD2 [cytoplasm]
References, PMID: 12191474, 11074002
Next: step 9, step 10

Reaction 9: Transport
Inputs: SMAD2 [cytoplasm]
Outputs: SMAD2 [Nucleus]
References, PMID: 12191474, 15623506, 8980228, 12917407, 18568018, 10934479
Next: step 8

Reaction 10: Phosphorylation
Inputs: SMAD2
Outputs: SMAD2 {phosphorylated}
Location: cytoplasm
Enzyme or catalyst: PDK1
References, PMID: 17327236

Reaction 11: Transport
Inputs: RBL2 [cytoplasm]
Outputs: RBL2 [Nucleus]
References, PMID: 11756542
Next: step 12

Reaction 12: Transport
Inputs: RBL2 [Nucleus]
Outputs: RBL2 [cytoplasm]
References, PMID: 11756542
Next: step 11

Reaction 13: Transport
Inputs: RB1 [cytoplasm]
Outputs: RB1 [Nucleus]
References, PMID: 15040009
Next: step 14

Reaction 14: Phosphorylation
Inputs: RB1
Outputs: RB1 {phosphorylated}
Location: Nucleus
Enzyme or catalyst: CCND1:CDK2
Where:
  CCND1:CDK2 = complex of CCND1, CDK2
References, PMID: 15355984

Reaction 15: Transport
Inputs: E2F4 [Nucleus]
Outputs: E2F4 [cytoplasm]
References, PMID: 11158323
Next: step 16

Reaction 16: Transport
Inputs: E2F4 [cytoplasm]
Outputs: E2F4 [Nucleus]
References, PMID: 9144196
Next: step 15

Reaction 17: Binding
Participants: SMAD3, RBL1
Location: cytoplasm
References, PMID: 12150994

Reaction 18: Binding
Participants: SMAD7, PDK1
Location: cytoplasm
References, PMID: 17327236

Reaction 19: Transport
Inputs: SMAD2:SMAD3:SMAD4 [cytoplasm]
Outputs: SMAD2:SMAD3:SMAD4 [Nucleus]
Where:
  SMAD2:SMAD3:SMAD4 = complex of SMAD2, SMAD3, SMAD4
References, PMID: 9311995

Reaction 20: Binding
Participants: FOSB, JUND
Location: Nucleus
References, PMID: 10942775

Reaction 21: Binding
Participants: CRK, BCAR1
Location: cytoplasm
References, PMID: 12065577

Reaction 22: Binding
Participants: TGFBR2, STRAP
Location: plasma membrane
References, PMID: 10757800, 9856985

Reaction 23: Binding
Participants: TP53, SMAD2
Location: Nucleus
References, PMID: 12732139

Reaction 24: Transport
Inputs: KPNB1:SMAD3 [cytoplasm]
Outputs: SMAD3:KPNB1 [Nucleus]
Where:
  KPNB1:SMAD3 = complex of KPNB1, SMAD3
  SMAD3:KPNB1 = complex of SMAD3, KPNB1
References, PMID: 10846168

Reaction 25: Binding
Participants: SNX6
Location: plasma membrane
References, PMID: 11279102

Reaction 26: Binding
Participants: TGFBR2, SNX6
Location: plasma membrane
References, PMID: 11279102

Reaction 27: Binding
Participants: TGFBR1:TGFBR2, EIF3S2 (EIF3I)
Location: cytoplasm
Where:
  TGFBR1:TGFBR2 = complex of TGFBR1, TGFBR2
References, PMID: 7566156

Reaction 28: Binding
Participants: RBL1, SMAD3
Location: Nucleus
References, PMID: 12150994

Reaction 29: Binding
Participants: SMAD3, CTNNB1
Location: cytoplasm
References, PMID: 12000714

Reaction 30: Binding
Participants: E2F4, RB1
Location: Nucleus
References, PMID: 8657117, 11027571

Reaction 31: Binding
Participants: SPARC, TGFBR2:TGFBR1
Location: plasma membrane
Where:
  TGFBR2:TGFBR1 = complex of TGFBR2, TGFBR1
References, PMID: 15034927

Reaction 32: Binding
Participants: ATF3, SMAD3
Location: Nucleus
References, PMID: 12718878

Reaction 33: Binding
Participants: JUN, FOS
Location: Nucleus
References, PMID: 9732876

Reaction 34: Binding
Participants: TGFBR1, PIK3R1
Location: plasma membrane
References, PMID: 9435577, 15657037

Reaction 35: Binding
Participants: SNX6, SNX2
Location: plasma membrane
References, PMID: 11279102

Reaction 36: Binding
Participants: XPO4, SMAD3
Location: Nucleus
References, PMID: 16449645

Reaction 37: Binding
Participants: SMAD3:ZFYVE9, PML
Location: cytoplasm
Where:
  SMAD3:ZFYVE9 = complex of SMAD3, ZFYVE9
References, PMID: 15356634

Reaction 38: Binding
Participants: EP300, SMAD4
Location: Nucleus
References, PMID: 9843571

Reaction 39: Binding
Participants: AP2B1, TGFBR1
Location: cytoplasm
References, PMID: 12429842

Reaction 40: Binding
Participants: FOXG1B, FOXH1
Location: Nucleus
References, PMID: 10938097

Reaction 41: Binding
Participants: SMAD3, PRKAR2A
Location: cytoplasm
References, PMID: 14966294

Reaction 42: Transport
Inputs: SMAD7:SMURF2 [Nucleus]
Outputs: SMAD7:SMURF2 [cytoplasm]
Where:
  SMAD7:SMURF2 = complex of SMAD7, SMURF2
References, PMID: 11163210

Reaction 43: Transport
Inputs: E2F4:TFDP2 [cytoplasm]
Outputs: E2F4:TFDP2 [Nucleus]
Where:
  E2F4:TFDP2 = complex of E2F4, TFDP2
References, PMID: 9144196

Reaction 44: Binding
Participants: TGFBR1, SMAD3:AXIN1
Location: cytoplasm
Where:
  SMAD3:AXIN1 = complex of SMAD3, AXIN1
References, PMID: 11438668

Reaction 45: Binding
Participants: SMAD2, AXIN1
Location: cytoplasm
References, PMID: 11438668

Reaction 46: Binding
Participants: SMAD3:SMAD4, FOS
Location: Nucleus
Where:
  SMAD3:SMAD4 = complex of SMAD3, SMAD4
References, PMID: 9732876

Reaction 47: Binding
Participants: NUP214, SMAD2
Location: Nuclear membrane
References, PMID: 12191473, 12917407

Reaction 48: Binding
Participants: SMAD2, RUNX2
Location: Nucleus
References, PMID: 10531362

Reaction 49: Binding
Participants: TFDP1, E2F5
Location: Nucleus
References, PMID: 7760804

Reaction 50: Binding
Participants: TGFBR1, SMAD2
Location: cytoplasm
References, PMID: 9346966, 9215638, 9311995, 8980228, 9463378, 9346908

Reaction 51: Binding
Participants: EIF3S2 (EIF3I), TGFBR2
Location: cytoplasm
References, PMID: 7566156

Reaction 52: Binding
Participants: CREBBP, CITED1
Location: Nucleus
References, PMID: 10722728

Reaction 53: Binding
Participants: SMAD4, TRAP1
Location: cytoplasm
References, PMID: 11278302

Reaction 54: Binding
Participants: PRKAR2A, SMAD4
Location: cytoplasm
References, PMID: 14966294

Reaction 55: Binding
Participants: SMAD2, CDC16
Location: Nucleus
References, PMID: 11691834

Reaction 56: Binding
Participants: VPS39, SMAD4
Location: cytoplasm
References, PMID: 12941698

Reaction 57: Binding
Participants: SMAD7, ERBB2IP (ERBIN)
Location: cytoplasm
References, PMID: 12650946

Reaction 58: Binding
Participants: SMAD3, CTCF
Location: Nucleus
References, PMID: 12099698

Reaction 59: Binding
Participants: RBX1, SMAD3
Location: cytoplasm
References, PMID: 11359933

Reaction 60: Binding
Participants: TGFB3, TGFBR3
Location: plasma membrane
References, PMID: 11382746

Reaction 61: Binding
Participants: SMAD3, AXIN1
Location: cytoplasm
References, PMID: 11438668

Reaction 62: Binding
Participants: PML, TGIF1
References, PMID: 18511908

Reaction 63: Binding
Participants: ZEB2, SMAD2
Location: Nucleus
References, PMID: 10400677, 12743038

Reaction 64: Binding
Participants: SMAD7, YAP1
References, PMID: 12118366

Reaction 65: Binding
Participants: EID2, SMAD4
Location: Nucleus
References, PMID: 14612439

Reaction 66: Binding
Participants: SMAD2, PDK1
Location: cytoplasm
References, PMID: 17327236

Reaction 67: Binding
Participants: STAMBPL1, SMAD7
References, PMID: 14728725

Reaction 68: Binding
Participants: TGFBR1, ZFYVE9
Location: cytoplasm
References, PMID: 9865696

Reaction 69: Binding
Participants: SMAD2, SOX9
Location: Nucleus
References, PMID: 15623506

Reaction 70: Binding
Participants: BTRC, SMAD4
Location: Nucleus
References, PMID: 14988407

Reaction 71: Binding
Participants: EP300, CITED1
Location: Nucleus
References, PMID: 10722728

Reaction 72: Binding
Participants: TGFBR2, PARD6A
Location: plasma membrane
References, PMID: 15761148

Reaction 73: Binding
Participants: SMAD2, EID2
Location: Nucleus
References, PMID: 14612439

Reaction 74: Binding
Participants: SMAD7, SMURF1
Location: Nucleus
References, PMID: 11278251, 11739411, 14722617, 12519765, 14657019, 15817471

Reaction 75: Binding
Participants: RBL2, E2F5
Location: Nucleus
References, PMID: 7760804

Reaction 76: Binding
Participants: KPNB1, SMAD3
Location: cytoplasm
References, PMID: 11294908, 10846168

Reaction 77: Binding
Participants: PPP2CA, MAP3K7
Location: cytoplasm
References, PMID: 18299321

Reaction 78: Binding
Participants: TGFBR2, TGFB2
Location: plasma membrane
References, PMID: 12729750

Reaction 79: Transport
Inputs: SMAD2:SMAD4 [cytoplasm]
Outputs: SMAD2:SMAD4 [Nucleus]
Where:
  SMAD2:SMAD4 = complex of SMAD2, SMAD4
References, PMID: 9346966

Reaction 80: Binding
Participants: SMAD7:SMURF1, TGFBR1:TGFBR2
Where:
  SMAD7:SMURF1 = complex of SMAD7, SMURF1
References, PMID: 11278251

Reaction 81: Binding
Participants: SMAD4, NUP214
Location: Nuclear membrane
References, PMID: 12917407

Reaction 82: Binding
Participants: SMAD3, MYC
Location: Nucleus
References, PMID: 16785237, 11804592

Reaction 83: Binding
Participants: TFDP1, E2F4
Location: Nucleus
References, PMID: 7958925

Reaction 84: Binding
Participants: SMAD3, SNW1
Location: Nucleus
References, PMID: 11278756

Reaction 85: Binding
Participants: COPS5, SMAD4
Location: Nucleus
References, PMID: 11818334

Reaction 86: Binding
Participants: SMAD2:SMAD4, FOXH1
Location: Nucleus
References, PMID: 12374795

Reaction 87: Binding
Participants: SMAD2, STRAP
Location: cytoplasm
References, PMID: 10757800

Reaction 88: Binding
Participants: TP53, SMAD3
Location: Nucleus
References, PMID: 12732139

Reaction 89: Binding
Participants: TGFBR1, CAV1
Location: plasma membrane
References, PMID: 18065769, 11102446, 15661740

Reaction 90: Binding
Participants: SMAD3, ZEB1
Location: Nucleus
References, PMID: 12743038

Reaction 91: Binding
Participants: STRAP, SMAD3
Location: cytoplasm
References, PMID: 10757800

Reaction 92: Binding
Participants: SNX6, TGFBR1
Location: plasma membrane
References, PMID: 11279102

Reaction 93: Binding
Participants: SMAD2, SKIL
Location: Nucleus
References, PMID: 10531062, 12764135, 11691834

Reaction 94: Binding
Participants: ANAPC1:ANAPC7:ANAPC10:CDC23:ANAPC5:CDC27, FZR1
Location: Nucleus
Where:
  ANAPC1:ANAPC7:ANAPC10:CDC23:ANAPC5:CDC27 = complex of ANAPC1, ANAPC7, ANAPC10, CDC23, ANAPC5, CDC27, ANAPC2, CDC16, ANAPC4
References, PMID: 10500174

Reaction 95: Binding
Participants: SMAD4, ERBB2IP (ERBIN)
Location: cytoplasm
References, PMID: 12650946

Reaction 96: Binding
Participants: SPTBN1, SMAD3
Location: cytoplasm
References, PMID: 12543979

Reaction 97: Binding
Participants: TFDP1:RBL1:E2F5:SMAD3:E2F4, SMAD4
Location: Nucleus
Where:
  TFDP1:RBL1:E2F5:SMAD3:E2F4 = complex of TFDP1, RBL1, E2F5, SMAD3, E2F4
References, PMID: 12150994

Reaction 98: Binding
Participants: DVL1, SMAD4
Location: Nucleus
References, PMID: 12650946

Reaction 99: Binding
Participants: E2F4, TFDP2
Location: Nucleus
References, PMID: 9144196, 8832394

Reaction 100: Binding
Participants: TGFBR1, STRAP
Location: plasma membrane
References, PMID: 10757800, 9856985

Reaction 101: Binding
Participants: SMAD4, ESR1
Location: Nucleus
References, PMID: 11555647

Reaction 102: Binding
Participants: TGFBR1, DAB2
Location: plasma membrane
References, PMID: 11387212

Reaction 103: Binding
Participants: EP300, NCOA1
Location: Nucleus
References, PMID: 15688032

Reaction 104: Binding
Participants: ARRB2, TGFBR3
Location: plasma membrane
References, PMID: 12958365

Reaction 105: Binding
Participants: RB1, CDC2 (CDK1)
Location: Nucleus
References, PMID: 10542199

Reaction 106: Binding
Participants: SMAD7, MAPK14
Location: cytoplasm
References, PMID: 12589052

Reaction 107: Binding
Participants: SMAD3, ETS1
Location: Nucleus
References, PMID: 15001984, 11590145

Reaction 108: Binding
Participants: SKI, SMAD3
Location: Nucleus
References, PMID: 12764135, 10811875, 17469184, 12857746, 10485843, 19049980

Reaction 109: Binding
Participants: CDC27, SKIL
Location: Nucleus
References, PMID: 11691834

Reaction 110: Binding
Participants: SHC1, GRB2
Location: cytoplasm
References, PMID: 17673906

Reaction 111: Binding
Participants: JUNB, SMAD4
Location: Nucleus
References, PMID: 10220381

Reaction 112: Binding
Participants: WWTR1, SMAD3:SMAD4
Location: cytoplasm
References, PMID: 18568018

Reaction 113: Binding
Participants: FOXO3A, SMAD3
Location: Nucleus
References, PMID: 15084259

Reaction 114: Binding
Participants: SMAD2, NFYC
Location: Nucleus
References, PMID: 12023901

Reaction 115: Binding
Participants: RNF111, SKI
Location: Nucleus
References, PMID: 17510063

Reaction 116: Binding
Participants: SMAD3, KPNB1
Location: Nucleus
References, PMID: 11294908, 10846168

Reaction 117: Binding
Participants: SMAD2, SP1
Location: Nucleus
References, PMID: 15339794, 10878024, 11013220

Reaction 118: Binding
Participants: SMAD3, SMAD4
Location: cytoplasm
References, PMID: 10504488, 9311995, 12857746, 12374795, 19768112

Reaction 119: Binding
Participants: NFYC, NFYB
Location: Nucleus
References, PMID: 8754798

Reaction 120: Binding
Participants: JUN, SMAD3
Location: Nucleus
References, PMID: 10871633, 10220381, 11402315, 9732876, 10995748

Reaction 121: Binding
Participants: SMAD2, CDC27
Location: Nucleus
References, PMID: 11691834

Reaction 122: Transport
Inputs: DYNLRB1 [cytoplasm]
Outputs: DYNLRB1 [Endosome]
References, PMID: 17420258

Reaction 123: Binding
Participants: JUND, SMAD4
Location: Nucleus
References, PMID: 10220381

Reaction 124: Binding
Participants: SKIL, ING2
Location: Nucleus
References, PMID: 18334480

Reaction 125: Binding
Participants: SMAD7, UCHL5
Location: cytoplasm
References, PMID: 17052192, 16027725

Reaction 126: Binding
Participants: SMAD3, RUNX2
Location: Nucleus
References, PMID: 15084595, 10962029

Reaction 127: Binding
Participants: DYNLRB1, DYNC1I1
Location: cytoplasm
References, PMID: 12475967

Reaction 128: Binding
Participants: HOXA9, SMAD4
Location: Nucleus
References, PMID: 11042172, 16525506

Reaction 129: Binding
Participants: MAP2K3, SMAD7
Location: cytoplasm
References, PMID: 12589052

Reaction 130: Binding
Participants: GIPC1, TGFBR3
Location: cytoplasm
References, PMID: 11546783

Reaction 131: Binding
Participants: E2F5, SMAD3
Location: Nucleus
References, PMID: 12150994, 12150900

Reaction 132: Binding
Participants: CUL1, SMAD3
Location: cytoplasm
References, PMID: 11359933

Reaction 133: Binding
Participants: DVL1, SMAD3
Location: Nucleus
References, PMID: 15888125, 12650946

Reaction 134: Binding
Participants: TGFBR2, ACVRL1
Location: plasma membrane
References, PMID: 10716993

Reaction 135: Binding
Participants: SMURF1, XPO1
Location: Nucleus
References, PMID: 12519765

Reaction 136: Binding
Participants: TFDP1:E2F4, RBL2
Location: Nucleus
Where:
  TFDP1:E2F4 = complex of TFDP1, E2F4
References, PMID: 8657117

Reaction 137: Binding
Participants: CDK2, RB1
Location: Nucleus
References, PMID: 10542199

Reaction 138: Binding
Participants: NFYC, NFYA
Location: Nucleus
References, PMID: 8754798

Reaction 139: Transport
Inputs: RBL2:E2F4 [cytoplasm]
Outputs: RBL2:E2F4 [Nucleus]
Where:
  RBL2:E2F4 = complex of RBL2, E2F4
References, PMID: 9144196

Reaction 140: Binding
Participants: STRAP, PDK1
Location: cytoplasm
References, PMID: 16251192

Reaction 141: Binding
Participants: WWTR1, SMAD3:SMAD4
Location: Nucleus
References, PMID: 18568018

Reaction 142: Binding
Participants: ENG, TGFBR2
Location: Extracellular
References, PMID: 9872992, 12015308

Reaction 143: Binding
Participants: TP73, SMAD3
Location: Nucleus
References, PMID: 12732139

Reaction 144: Binding
Participants: CDK2, CCND1
Location: Nucleus
References, PMID: 10542199

Reaction 145: Binding
Participants: SPTBN1, PJA1
Location: cytoplasm
References, PMID: 16247473

Reaction 146: Binding
Participants: CDC25A, ROCK1
Location: Nucleus
References, PMID: 14657354

Reaction 147: Binding
Participants: SMAD7, RNF111
Location: Nucleus
References, PMID: 14657019

Reaction 148: Binding
Participants: AP2B1, TGFBR2
Location: cytoplasm
References, PMID: 12429842

Reaction 149: Binding
Participants: MEF2A, SMAD2
Location: Nucleus
References, PMID: 11160896

Reaction 150: Transport
Inputs: ANAPC2:ANAPC4:ANAPC10:CDC16:ANAPC7:CDC27 [cytoplasm]
Outputs: ANAPC1:ANAPC7:ANAPC10:CDC23:ANAPC5:CDC27 [Nucleus]
Where:
  ANAPC2:ANAPC4:ANAPC10:CDC16:ANAPC7:CDC27 = complex of ANAPC2, ANAPC4, ANAPC10, CDC16, ANAPC7, CDC27, ANAPC1, CDC23, ANAPC5
References, PMID: 10500174

Reaction 151: Binding
Participants: SMAD3, E2F4
Location: cytoplasm
References, PMID: 12150994, 12150900

Reaction 152: Binding
Participants: ENG, TGFBR1
Location: plasma membrane
References, PMID: 12015308

Reaction 153: Binding
Participants: SMAD4, SP1
Location: Nucleus
References, PMID: 15339794, 10878024, 16714330, 15242331, 11114293, 11013220

Reaction 154: Binding
Participants: SMAD3, NFYC
Location: Nucleus
References, PMID: 12023901

Reaction 155: Binding
Participants: MAP3K7, MAP4K1
Location: cytoplasm
References, PMID: 10224067

Reaction 156: Binding
Participants: JUN, SMAD4
Location: Nucleus
References, PMID: 10220381

Reaction 157: Transport
Inputs: E2F4:RBL1 [cytoplasm]
Outputs: RBL1:E2F4 [Nucleus]
Where:
  E2F4:RBL1 = complex of E2F4, RBL1
  RBL1:E2F4 = complex of RBL1, E2F4
References, PMID: 9144196

Reaction 158: Binding
Participants: SMAD3, ESR1
Location: Nucleus
References, PMID: 11555647

Reaction 159: Transport
Inputs: SMAD2:SMAD3 [Nucleus]
Outputs: SMAD2:SMAD3 [cytoplasm]
Where:
  SMAD2:SMAD3 = complex of SMAD2, SMAD3
References, PMID: 12191474

Reaction 160: Transport
Inputs: ROCK1 [cytoplasm]
Outputs: ROCK1 [Nucleus]
References, PMID: 14657354

Reaction 161: Binding
Participants: PARD3, SMAD4
Location: cytoplasm
References, PMID: 12650946

Reaction 162: Binding
Participants: STRAP, SMAD6
Location: cytoplasm
References, PMID: 10757800

Reaction 163: Binding
Participants: SMAD3, ZFYVE9
Location: cytoplasm
References, PMID: 9865696

Reaction 164: Binding
Participants: SP1, ETS1
Location: Nucleus
References, PMID: 15001984

Reaction 165: Binding
Participants: SMAD2, MYC
Location: Nucleus
References, PMID: 11804592

Reaction 166: Binding
Participants: SNX6, SNX4
Location: plasma membrane
References, PMID: 11279102

Reaction 167: Binding
Participants: SMAD4, CTCF
Location: Nucleus
References, PMID: 12099698

Reaction 168: Binding
Participants: WWTR1, SMAD2:SMAD4
Location: Nucleus
References, PMID: 18568018

Reaction 169: Binding
Participants: SMAD2, HDAC1
Location: Nucleus
References, PMID: 10199400

Reaction 170: Binding
Participants: SMAD3, SOX9
Location: Nucleus
References, PMID: 15623506

Reaction 171: Binding
Participants: DAB2, TGFBR2
Location: cytoplasm
References, PMID: 11387212

Reaction 172: Binding
Participants: SMAD7, EP300
Location: Nucleus
References, PMID: 12408818

Reaction 173: Transport
Inputs: E2F5 [Nucleus]
Outputs: E2F5 [cytoplasm]
References, PMID: 11158323

Reaction 174: Binding
Participants: RBL1, CDK2:CCNE1
Location: Nucleus
Where:
  CDK2:CCNE1 = complex of CDK2, CCNE1
References, PMID: 8643455

Reaction 175: Binding
Participants: SMAD3, FOS
Location: Nucleus
References, PMID: 17270292, 9732876

Reaction 176: Binding
Participants: NEDD4L, SMAD3
Location: cytoplasm
References, PMID: 15496141

Reaction 177: Binding
Participants: PXN, PTK2
Location: cytoplasm
References, PMID: 12065577

Reaction 178: Binding
Participants: CCNB2, TGFBR2
Location: cytoplasm
References, PMID: 9926943

Reaction 179: Binding
Participants: TGFBR1, TGFB2
Location: plasma membrane
References, PMID: 7608141

Reaction 180: Binding
Participants: SMAD4, SUMO1
Location: Nucleus
References, PMID: 12740389

Reaction 181: Binding
Participants: SHC1, TGFBR2
Location: cytoplasm
References, PMID: 17673906

Reaction 182: Transport
Inputs: E2F5:RBL1 [cytoplasm]
Outputs: RBL1:E2F5 [Nucleus]
Where:
  E2F5:RBL1 = complex of E2F5, RBL1
  RBL1:E2F5 = complex of RBL1, E2F5
References, PMID: 9144196

Reaction 183: Binding
Participants: IRF2BP1, TGIF1
Location: Nucleus
References, PMID: 18511908

Reaction 184: Binding
Participants: DYNLRB1, SMAD2
Location: cytoplasm
References, PMID: 17420258, 19711352

Reaction 185: Binding
Participants: SMAD2, KAT2B
Location: Nucleus
References, PMID: 11058129, 15009097, 17074756

Reaction 186: Binding
Participants: TGFBR1, TGFBR2:TGFB1
Location: plasma membrane
Where:
  TGFBR2:TGFB1 = complex of TGFBR2, TGFB1
References, PMID: 11904140, 8047140, 8576253, 16289576, 1333888, 8388127, 8246946

Reaction 187: Binding
Participants: TGFBR1, SMAD7
Location: cytoplasm
References, PMID: 9215638, 11163210, 12717440

Reaction 188: Binding
Participants: SMAD4, SKIL
Location: Nucleus
References, PMID: 10531062

Reaction 189: Binding
Participants: SNX6, SNX1
Location: plasma membrane
References, PMID: 11279102

Reaction 190: Binding
Participants: SMAD2, LEF1
Location: Nucleus
References, PMID: 10890911

Reaction 191: Binding
Participants: TGFB1, TGFBR3
Location: plasma membrane
References, PMID: 11278442, 8106553

Reaction 192: Binding
Participants: RBL2, E2F4
Location: Nucleus
References, PMID: 9858615, 8657117, 12144826, 10830731, 11027571

Reaction 193: Binding
Participants: SMAD2, SMAD4
Location: cytoplasm
References, PMID: 9346966, 10504488, 18783722, 9311995, 12621041, 18511908, 9346908, 12732634, 12794086

Reaction 194: Binding
Participants: MAP3K7, SMAD7
Location: cytoplasm
References, PMID: 12589052

Reaction 195: Binding
Participants: SMAD2:SKIL, NEDD4L
Location: Nucleus
Where:
  SMAD2:SKIL = complex of SMAD2, SKIL
References, PMID: 15496141

Reaction 196: Binding
Participants: MAP2K6, SMAD7
Location: cytoplasm
References, PMID: 12589052

Reaction 197: Binding
Participants: NFYC:NFYA, NFYB
Location: Nucleus
Where:
  NFYC:NFYA = complex of NFYC, NFYA
References, PMID: 8754798

Reaction 198: Binding
Participants: PRKAR1B, SMAD3
Location: cytoplasm
References, PMID: 14966294, 18467503

Reaction 199: Binding
Participants: VPS39, TGFBR2
Location: cytoplasm
References, PMID: 12941698

Reaction 200: Binding
Participants: RBL1, TFDP1:E2F4
Location: Nucleus
References, PMID: 7958925

Reaction 201: Binding
Participants: SMAD3, HNF4A
Location: Nucleus
References, PMID: 12631740

Reaction 202: Transport
Inputs: SMAD7:SMURF1 [Nucleus]
Outputs: SMAD7:SMURF1 [cytoplasm]
References, PMID: 11278251, 12519765

Reaction 203: Binding
Participants: BTRC, SMAD3
Location: Nucleus
References, PMID: 11359933

Reaction 204: Binding
Participants: TGFBR1, FKBP1A
Location: plasma membrane
References, PMID: 10025408

Reaction 205: Binding
Participants: NUP153, SMAD2
Location: Nuclear membrane
References, PMID: 12191473

Reaction 206: Binding
Participants: SMAD2, PPM1A
Location: Nucleus
References, PMID: 16751101

Reaction 207: Binding
Participants: RBL1, E2F4
Location: Nucleus
References, PMID: 8643455

Reaction 208: Binding
Participants: SMAD2, ZFYVE9
Location: cytoplasm
References, PMID: 9865696, 15613484

Reaction 209: Transport
Inputs: SMAD3:E2F4:SMAD4:E2F5:TFDP1:RBL1 [cytoplasm]
Outputs: TFDP1:RBL1:E2F5:SMAD3:E2F4:SMAD4 [Nucleus]
Where:
  SMAD3:E2F4:SMAD4:E2F5:TFDP1:RBL1 = complex of SMAD3, E2F4, SMAD4, E2F5, TFDP1, RBL1
  TFDP1:RBL1:E2F5:SMAD3:E2F4:SMAD4 = complex of TFDP1, RBL1, E2F5, SMAD3, E2F4, SMAD4
References, PMID: 12150994

Reaction 210: Binding
Participants: SMAD3, EID2
Location: Nucleus
References, PMID: 14612439

Reaction 211: Binding
Participants: SMAD2, SMAD3
Location: cytoplasm
References, PMID: 9311995

Reaction 212: Binding
Participants: EP300, SNIP1
Location: Nucleus
References, PMID: 10887155

Reaction 213: Binding
Participants: SMAD3, SKIL
Location: Nucleus
References, PMID: 10531062, 12764135, 11691834, 17469184

Reaction 214: Binding
Participants: SKIL, FZR1
Location: Nucleus
References, PMID: 11691834

Reaction 215: Binding
Participants: PDK1, SMAD4
Location: cytoplasm
References, PMID: 17327236

Reaction 216: Binding
Participants: PRKAR1B, SMAD4
Location: cytoplasm
References, PMID: 14966294, 18467503

Reaction 217: Binding
Participants: CDKN1A, CDK2
Location: Nucleus
References, PMID: 12144826

Reaction 218: Binding
Participants: SMAD3, SP1
Location: Nucleus
References, PMID: 15339794, 10878024, 19076057, 16714330, 15242331, 11114293, 16319104

Reaction 219: Binding
Participants: SMAD4, HNF4A
Location: Nucleus
References, PMID: 12631740

Reaction 220: Binding
Participants: STRAP, NME1
Location: cytoplasm
References, PMID: 17314099

Reaction 221: Binding
Participants: SMAD3, PDK1
Location: cytoplasm
References, PMID: 17327236

Reaction 222: Binding
Participants: FOXO1A, SMAD4
Location: Nucleus
References, PMID: 15084259

Reaction 223: Binding
Participants: DCP1A, SMAD4
Location: Nucleus
References, PMID: 12023040, 11836524

Reaction 224: Binding
Participants: SMAD3, CDC27
Location: Nucleus
References, PMID: 11691834

Reaction 225: Binding
Participants: SMAD3, NUP214
Location: Nuclear membrane
References, PMID: 12917407

Reaction 226: Binding
Participants: SMAD3, JUNB
Location: Nucleus
References, PMID: 11423983, 15084595, 10220381, 11402315

Reaction 227: Binding
Participants: TGFBR2, ZFYVE9
Location: cytoplasm
References, PMID: 9865696, 12717440

Reaction 228: Binding
Participants: HGS, SMAD2:ZFYVE9
Location: cytoplasm
Where:
  SMAD2:ZFYVE9 = complex of SMAD2, ZFYVE9
References, PMID: 11094085

Reaction 229: Binding
Participants: SMAD3, FOXH1
Location: Nucleus
References, PMID: 9858566

Reaction 230: Binding
Participants: EP300, SMAD3
Location: Nucleus
References, PMID: 11359933, 11919190, 17469184, 15133024, 9843571, 16319104

Reaction 231: Binding
Participants: RBL2, TFDP1:E2F5
Location: Nucleus
Where:
  TFDP1:E2F5 = complex of TFDP1, E2F5
References, PMID: 7760804

Reaction 232: Binding
Participants: CITED1, HSPA8
Location: Nucleus
References, PMID: 10722728

Reaction 233: Binding
Participants: SMAD2:SKIL, ING2
Location: Nucleus
References, PMID: 18334480

Reaction 234: Binding
Participants: CREBBP, SNIP1
Location: Nucleus
References, PMID: 10887155

Reaction 235: Binding
Participants: SMAD7, NEDD4L
Location: Nucleus
References, PMID: 15496141

Reaction 236: Binding
Participants: DAB2, SMAD3
Location: cytoplasm
References, PMID: 11387212

Reaction 237: Binding
Participants: STRAP
Location: cytoplasm
References, PMID: 10757800

Reaction 238: Binding
Participants: SPTBN1, SMAD4
Location: cytoplasm
References, PMID: 12543979

Reaction 239: Binding
Participants: PARD3, SMAD2
Location: cytoplasm
References, PMID: 12650946

Reaction 240: Binding
Participants: SMAD2, TGIF1
Location: Nucleus
References, PMID: 10199400, 18511908, 16916642

Reaction 241: Binding
Participants: SMAD2, SNIP1
Location: Nucleus
References, PMID: 10887155

Reaction 242: Binding
Participants: SMAD2:ZFYVE9, PML
Location: cytoplasm
References, PMID: 15356634

Reaction 243: Binding
Participants: TGFBR2, CTNNB1
Location: plasma membrane
References, PMID: 12000714

Reaction 244: Binding
Participants: SMAD2, ZEB1
Location: Nucleus
References, PMID: 12743038

Reaction 245: Transport
Inputs: RBX1:BTRC:SMAD3:CUL1:SKP1 [Nucleus]
Outputs: CUL1:RBX1:SMAD3:BTRC:SKP1 [cytoplasm]
Where:
  RBX1:BTRC:SMAD3:CUL1:SKP1 = complex of RBX1, BTRC, SMAD3, CUL1, SKP1
  CUL1:RBX1:SMAD3:BTRC:SKP1 = complex of CUL1, RBX1, SMAD3, BTRC, SKP1
References, PMID: 11359933

Reaction 246: Binding
Participants: SMAD7, SMURF2
Location: Nucleus
References, PMID: 14722617, 11163210, 16061177

Reaction 247: Binding
Participants: SMAD7, DVL1
Location: Nucleus
References, PMID: 12650946

Reaction 248: Binding
Participants: SMAD2, ESR1
Location: Nucleus
References, PMID: 11555647

Reaction 249: Transport
Inputs: E2F5:RBL2 [cytoplasm]
Outputs: RBL2:E2F5 [Nucleus]
Where:
  E2F5:RBL2 = complex of E2F5, RBL2
  RBL2:E2F5 = complex of RBL2, E2F5
References, PMID: 9144196

Reaction 250: Binding
Participants: TGFBR1, ZFYVE16
Location: cytoplasm
References, PMID: 17272273

Reaction 251: Binding
Participants: JUN, TGIF1
Location: Nucleus
References, PMID: 11371641

Reaction 252: Binding
Participants: CCNB2:CDC2 (CDK1), TGFBR2
Location: cytoplasm
Where:
  CCNB2:CDC2 (CDK1) = complex of CCNB2, CDC2 (CDK1)
References, PMID: 9926943

Reaction 253: Binding
Participants: SMAD7, PARD3
Location: cytoplasm
References, PMID: 12650946

Reaction 254: Binding
Participants: BRCA1, SMAD3
Location: cytoplasm
References, PMID: 19768112

Reaction 255: Binding
Participants: TGFBR2, TGFBR3
Location: plasma membrane
References, PMID: 11323414

Reaction 256: Binding
Participants: SMAD3, MLLT7 (FOXO4)
Location: Nucleus
References, PMID: 15084259

Reaction 257: Binding
Participants: SMAD3, AXIN2
Location: cytoplasm
References, PMID: 11438668

Reaction 258: Binding
Participants: SMAD2, SKI
Location: Nucleus
References, PMID: 12764135, 10811875, 15107821, 10485843, 12034730

Reaction 259: Binding
Participants: FOXO3A, SMAD2:SMAD3
Location: Nucleus
References, PMID: 15084259

Reaction 260: Transport
Inputs: SMAD7:NEDD4L [Nucleus]
Outputs: SMAD7:NEDD4L [cytoplasm]
Where:
  SMAD7:NEDD4L = complex of SMAD7, NEDD4L
References, PMID: 15496141

Reaction 261: Binding
Participants: TGFBR2, DYNLRB2
Location: cytoplasm
References, PMID: 19711352

Reaction 262: Binding
Participants: CD44, TGFBR1
Location: plasma membrane
References, PMID: 12145287

Reaction 263: Binding
Participants: SMAD7, COPS5
Location: Nucleus
References, PMID: 14993265

Reaction 264: Binding
Participants: FOXO1A, SMAD3
Location: Nucleus
References, PMID: 15084259

Reaction 265: Binding
Participants: FOXO3A, SMAD4
Location: Nucleus
References, PMID: 15084259

Reaction 266: Binding
Participants: SMAD3, AR
Location: Nucleus
References, PMID: 11280774

Reaction 267: Binding
Participants: TGFBR1, SHC1
Location: cytoplasm
References, PMID: 17673906

Reaction 268: Binding
Participants: CDK2, CCNE1
Location: Nucleus
References, PMID: 12144826

Reaction 269: Binding
Participants: HDAC1, TGIF1
Location: Nucleus
References, PMID: 11226163

Reaction 270: Binding
Participants: TGFBR1, FNTA
Location: cytoplasm
References, PMID: 8599089, 8530343

Reaction 271: Binding
Participants: PARD6A, SMURF1
Location: cytoplasm
References, PMID: 15761148

Reaction 272: Binding
Participants: DCP1A, SMAD4
Location: cytoplasm
References, PMID: 12023040, 11836524

Reaction 273: Binding
Participants: SDC2, TGFBR3
Location: plasma membrane
References, PMID: 14976204

Reaction 274: Binding
Participants: SMAD3, LEF1
Location: Nucleus
References, PMID: 10890911

Reaction 275: Binding
Participants: SKI, SMAD4
Location: cytoplasm
References, PMID: 12764135, 15107821, 12857746, 12732634, 10485843

Reaction 276: Binding
Participants: TGFBR1, SMAD6
Location: cytoplasm
References, PMID: 9335505

Reaction 277: Binding
Participants: MEF2C, SMAD2
Location: Nucleus
References, PMID: 11160896

Reaction 278: Binding
Participants: SMAD2, TP73
Location: Nucleus
References, PMID: 12732139

Reaction 279: Binding
Participants: MLLT7 (FOXO4), SMAD4
Location: Nucleus
References, PMID: 15084259

Reaction 280: Binding
Participants: SMAD3, NUP153
Location: Nuclear membrane
References, PMID: 12917407

Reaction 281: Binding
Participants: SMAD7, ITCH
Location: cytoplasm
References, PMID: 15946939

Reaction 282: Binding
Participants: CITED1, SMAD4
Location: Nucleus
References, PMID: 9707553

Reaction 283: Binding
Participants: ZEB2, SMAD3
Location: Nucleus
References, PMID: 10400677, 12743038

Reaction 284: Binding
Participants: HGS, SMAD2
Location: cytoplasm
References, PMID: 11094085

Reaction 285: Binding
Participants: TGFBR2, TGFB1
Location: plasma membrane
References, PMID: 12729750, 11382746, 7744874, 1333888

Reaction 286: Binding
Participants: SMAD3, JUND
Location: Nucleus
References, PMID: 10220381

Reaction 287: Binding
Participants: TGFBR2, TRAP1
Location: plasma membrane
References, PMID: 11278302

Reaction 288: Binding
Participants: SDC2, TGFB1
Location: plasma membrane
References, PMID: 14976204

Reaction 289: Binding
Participants: CDC16, SKIL
Location: Nucleus
References, PMID: 11691834

Reaction 290: Binding
Participants: STAMBPL1, SMAD2
References, PMID: 14728725

Reaction 291: Binding
Participants: MAP3K7, DAB2
Location: cytoplasm
References, PMID: 15894542

Reaction 292: Binding
Participants: SHC1, SOS1
Location: cytoplasm
References, PMID: 17673906

Reaction 293: Binding
Participants: SMAD2, ERBB2IP (ERBIN)
Location: cytoplasm
References, PMID: 12650946

Reaction 294: Binding
Participants: RNF111:SKIL, SMAD4:SMAD2
Location: Nucleus
Where:
  RNF111:SKIL = complex of RNF111, SKIL
  SMAD4:SMAD2 = complex of SMAD4, SMAD2
References, PMID: 17510063

Reaction 295: Binding
Participants: SMAD4, ZFYVE16
Location: cytoplasm
References, PMID: 17272273

Reaction 296: Binding
Participants: TGFBR1, TGFBR2:TGFB1:TGFBR3
Location: plasma membrane
Where:
  TGFBR2:TGFB1:TGFBR3 = complex of TGFBR2, TGFB1, TGFBR3
References, PMID: 11323414

Reaction 297: Binding
Participants: WWTR1, SMAD2:SMAD4
Location: cytoplasm
References, PMID: 18568018

Reaction 298: Binding
Participants: TGFBR2, TGFB3
Location: plasma membrane
References, PMID: 12729750, 11382746, 11850637

Reaction 299: Binding
Participants: SMAD3:E2F4:E2F5:TFDP1:RBL1, SMAD4
Location: cytoplasm
Where:
  SMAD3:E2F4:E2F5:TFDP1:RBL1 = complex of SMAD3, E2F4, E2F5, TFDP1, RBL1
References, PMID: 12150994

Reaction 300: Binding
Participants: TGFBR1, VPS39
Location: cytoplasm
References, PMID: 12941698

Reaction 301: Binding
Participants: DDX5, SMAD3
Location: Nucleus
References, PMID: 15464984

Reaction 302: Binding
Participants: SMAD3:SMAD4, FOSB:JUND
Location: Nucleus
Where:
  FOSB:JUND = complex of FOSB, JUND
References, PMID: 10942775

Reaction 303: Binding
Participants: SMAD3, VDR
Location: Nucleus
References, PMID: 10037600

Reaction 304: Binding
Participants: PPP2R2A, TGFBR1
Location: cytoplasm
References, PMID: 9774674

Reaction 305: Binding
Participants: MAP3K7, MAP3K7IP1 (TAB1)
Location: cytoplasm
References, PMID: 12859960

Reaction 306: Binding
Participants: STRAP, EWSR1
Location: Nucleus
References, PMID: 17108118

Reaction 307: Binding
Participants: SMAD3, PARD3
Location: cytoplasm
References, PMID: 12650946

Reaction 308: Binding
Participants: MED15, WWTR1
Location: Nucleus
References, PMID: 18568018

Reaction 309: Binding
Participants: SMAD3, ATF2
Location: Nucleus
References, PMID: 10085140

Reaction 310: Binding
Participants: SMAD2, FOXH1
Location: Nucleus
References, PMID: 9702198, 9858566, 12374795

Reaction 311: Binding
Participants: TGFBR1, SMAD3
Location: cytoplasm
References, PMID: 9311995, 14512875, 8774881

Reaction 312: Binding
Participants: RBX1, SMAD3
Location: Nucleus
References, PMID: 11359933

Reaction 313: Binding
Participants: TGFB1, ACVRL1
Location: plasma membrane
References, PMID: 10716993

Reaction 314: Binding
Participants: STRAP, SMAD7
Location: cytoplasm
References, PMID: 10757800

Reaction 315: Binding
Participants: SMAD3, E2F5
Location: cytoplasm
References, PMID: 12150994, 12150900

Reaction 316: Binding
Participants: DYNLRB1, TGFBR2
Location: cytoplasm
References, PMID: 12475967

Reaction 317: Binding
Participants: SMAD2
Location: Nucleus
References, PMID: 12374795

Reaction 318: Transport
Inputs: SMAD2:SMAD3 [cytoplasm]
Outputs: SMAD2:SMAD3 [Nucleus]
References, PMID: 12760775

Reaction 319: Binding
Participants: SMAD3, CUL1
Location: Nucleus
References, PMID: 11359933

Reaction 320: Binding
Participants: SMAD3, KAT2B
Location: Nucleus
References, PMID: 11058129, 15009097, 17074756

Reaction 321: Binding
Participants: EP300, SMAD2
Location: Nucleus
References, PMID: 10199400

Reaction 322: Binding
Participants: SMAD3, ERBB2IP (ERBIN)
Location: cytoplasm
References, PMID: 12650946

Reaction 323: Binding
Participants: SMAD3, BTRC
Location: cytoplasm
References, PMID: 11359933

Reaction 324: Binding
Participants: TGFBR2, PIK3R1
Location: plasma membrane
References, PMID: 9435577, 15657037

Reaction 325: Binding
Participants: SMAD4, LEF1
Location: Nucleus
References, PMID: 10890911

Reaction 326: Binding
Participants: DVL1, SMAD2
Location: Nucleus
References, PMID: 15888125, 12650946

Reaction 327: Binding
Participants: SMAD3, E2F4
Location: Nucleus
References, PMID: 12150994, 12150900

Reaction 328: Binding
Participants: NEDD4L, SMAD2
Location: cytoplasm
References, PMID: 15496141

Reaction 329: Binding
Participants: DYNLRB2, SMAD3
Location: cytoplasm
References, PMID: 19711352

Reaction 330: Binding
Participants: RNF111, SKIL
Location: Nucleus
References, PMID: 17510063

Reaction 331: Binding
Participants: ATF2, SMAD4
Location: Nucleus
References, PMID: 10085140

Reaction 332: Binding
Participants: RBL2, HDAC1
Location: Nucleus
References, PMID: 9858615, 10969803

Reaction 333: Binding
Participants: STK11IP, STK11
Location: cytoplasm
References, PMID: 11741830

Reaction 334: Binding
Participants: SNIP1, SMAD4
Location: Nucleus
References, PMID: 10887155

Reaction 335: Binding
Participants: SMAD3, CDC16
Location: Nucleus
References, PMID: 11691834

Reaction 336: Binding
Participants: TGFBR3, TGFB2
Location: plasma membrane
References, PMID: 11278442, 9557941, 8106553

Reaction 337: Binding
Participants: PIK3R2, TGFBR1
Location: plasma membrane
References, PMID: 9435577

Reaction 338: Binding
Participants: TGFBR2, PIK3R2
Location: plasma membrane
References, PMID: 9435577

Reaction 339: Binding
Participants: SMAD2, DAB2
Location: cytoplasm
References, PMID: 11387212

Reaction 340: Binding
Participants: DAXX, TGFBR2
Location: cytoplasm
References, PMID: 11483955

Reaction 341: Binding
Participants: SMAD7, NEDD4L
Location: cytoplasm
References, PMID: 15496141

Reaction 342: Transport
Inputs: IRF2BP1 [cytoplasm]
Outputs: IRF2BP1 [Nucleus]
References, PMID: 18511908

Reaction 343: Binding
Participants: HGS, SMAD3
Location: cytoplasm
References, PMID: 11094085

Reaction 344: Binding
Participants: STK11:STK11IP, SMAD4
Location: cytoplasm
Where:
  STK11:STK11IP = complex of STK11, STK11IP
References, PMID: 11741830

Reaction 345: Binding
Participants: SMAD2, SNW1
Location: Nucleus
References, PMID: 11278756

Reaction 346: Binding
Participants: TRAP1, TGFBR1
Location: plasma membrane
References, PMID: 9545258, 11278302

Reaction 347: Binding
Participants: SMAD4, CTNNB1
Location: cytoplasm
References, PMID: 12000714

Reaction 348: Phosphorylation
Inputs: SMAD2
Outputs: SMAD2 {O-phospho-serine at 240, O-phospho-serine at 110, O-phospho-serine at 260}
Enzyme or catalyst: CAMK2G:CAMK2D:CAMK2B:CAMK2A
Where:
  CAMK2G:CAMK2D:CAMK2B:CAMK2A = complex of CAMK2G, CAMK2D, CAMK2B, CAMK2A
References, PMID: 11027280

Reaction 349: Phosphorylation
Inputs: SMAD3
Outputs: SMAD3 {phosphorylated}

Reaction 350: Phosphorylation
Inputs: MAPK1
Outputs: MAPK1 {O4'-phospho-tyrosine at 204, O-phospho-threonine at 202}
Location: cytoplasm

Reaction 351: Acetylation
Inputs: SMAD2
Outputs: SMAD2 {acetylated residue}
Location: Nucleus
Enzyme or catalyst: CREBBP
References, PMID: 17074756

Reaction 352: Phosphorylation
Inputs: PXN
Outputs: PXN {phosphorylated}
Location: cytoplasm

Reaction 353: Phosphorylation
Inputs: CDC25A
Outputs: CDC25A {phosphorylated}
Enzyme or catalyst: ROCK1
References, PMID: 14657354

Reaction 354: Ubiquitination
Inputs: SMAD4
Outputs: SMAD4 {ubiquitinated lysine}
Enzyme or catalyst: COPS5
References, PMID: 11818334

Reaction 355: Phosphorylation
Inputs: BCAR1
Outputs: BCAR1 {phosphorylated}
Location: cytoplasm

Reaction 356: Ubiquitination
Inputs: PJA1
Outputs: PJA1 {ubiquitinated lysine}
Location: cytoplasm
Enzyme or catalyst: PJA1
References, PMID: 16247473

Reaction 357: Phosphorylation
Inputs: CDC27
Outputs: CDC27 {phosphorylated}
Location: Nucleus

Reaction 358: Ubiquitination
Inputs: SMAD3
Outputs: SMAD3 {ubiquitinated lysine}
Enzyme or catalyst: SKP1:CUL1:RBX1:BTRC
Where:
  SKP1:CUL1:RBX1:BTRC = complex of SKP1, CUL1, RBX1, BTRC
References, PMID: 11359933

Reaction 359: Ubiquitination
Inputs: SMURF1
Outputs: SMURF1 {ubiquitinated lysine}
Location: cytoplasm
Enzyme or catalyst: SMURF2
References, PMID: 15761148

Reaction 360: Phosphorylation
Inputs: SPTBN1
Outputs: SPTBN1 {phosphorylated}
Location: cytoplasm

Reaction 361: Phosphorylation
Inputs: MAPK3
Outputs: MAPK3 {O4'-phospho-tyrosine at 204, O-phospho-threonine at 202}
Location: cytoplasm

Reaction 362: Phosphorylation
Inputs: SHC1
Outputs: SHC1 {phosphorylated}
Location: cytoplasm
Enzyme or catalyst: TGFBR1
References, PMID: 17673906

Reaction 363: Phosphorylation
Inputs: FNTA
Outputs: FNTA {phosphorylated}
Enzyme or catalyst: TGFBR1
References, PMID: 8530343

Reaction 364: Phosphorylation
Inputs: JUN
Outputs: JUN {O-phospho-serine at 73}
Enzyme or catalyst: MAPK8
References, PMID: 10064600

Reaction 365: Phosphorylation
Inputs: ENG
Outputs: ENG {phosphorylated}
Enzyme or catalyst: TGFBR1
References, PMID: 12015308

Reaction 366: Ubiquitination
Inputs: SKIL
Outputs: SKIL {ubiquitinated lysine at 440, ubiquitinated lysine at 449, ubiquitinated lysine at 446}
Enzyme or catalyst: UBE2D1:UBE2D3:UBE2D2
Where:
  UBE2D1:UBE2D3:UBE2D2 = complex of UBE2D1, UBE2D3, UBE2D2
References, PMID: 11691834

Reaction 367: Ubiquitination
Inputs: SMAD4
Outputs: SMAD4 {ubiquitinated lysine}
Enzyme or catalyst: BTRC
References, PMID: 14988407

Reaction 368: Phosphorylation
Inputs: SMAD3
Outputs: SMAD3 {phosphorylated}
Location: Nucleus
Enzyme or catalyst: CSNK1G2
References, PMID: 18794808

Reaction 369: Phosphorylation
Inputs: DYNLRB1
Outputs: DYNLRB1 {phosphorylated}
Enzyme or catalyst: TGFBR2
References, PMID: 12475967

Reaction 370: Phosphorylation
Inputs: PPP2R2A
Outputs: PPP2R2A {phosphorylated}
Enzyme or catalyst: TGFBR1
References, PMID: 9774674

Reaction 371: Phosphorylation
Inputs: MAPK14
Outputs: MAPK14 {phosphorylated}
Enzyme or catalyst: MAP2K3
References, PMID: 8622669

Reaction 372: Ubiquitination
Inputs: SMAD2
Outputs: SMAD2 {ubiquitinated lysine}
Location: Nucleus
Enzyme or catalyst: NEDD4L
References, PMID: 15496141

Reaction 373: Phosphorylation
Inputs: SMAD2
Outputs: SMAD2 {O-phospho-serine at 467, O-phospho-serine at 465}
Enzyme or catalyst: TGFBR1
References, PMID: 9346966, 9346908

Reaction 374: Phosphorylation
Inputs: SMAD2
Outputs: SMAD2 {phosphorylated}

Reaction 375: Phosphorylation
Inputs: TGFBR1
Outputs: TGFBR1 {phosphorylated}
Enzyme or catalyst: TGFBR2
References, PMID: 8047140, 9722540, 7878020

Reaction 376: Phosphorylation
Inputs: TGFBR2
Outputs: TGFBR2 {O-phospho-serine at 213, O4'-phospho-tyrosine at 424, O-phospho-serine at 416, O-phospho-serine at 409, O4'-phospho-tyrosine at 259, O4'-phospho-tyrosine at 336}
Location: plasma membrane
Enzyme or catalyst: TGFBR2
References, PMID: 9155023, 8980228, 7878020, 9169454

Reaction 377: Phosphorylation
Inputs: MAPK14
Outputs: MAPK14 {phosphorylated}
Enzyme or catalyst: MAP2K6
References, PMID: 8622669

Reaction 378: Acetylation
Inputs: SMAD3
Outputs: SMAD3 {acetylated residue}
Location: Nucleus
Enzyme or catalyst: CREBBP
References, PMID: 17074756

Reaction 379: Phosphorylation
Inputs: RBL1
Outputs: RBL1 {phosphorylated}
Enzyme or catalyst: CDK4:CCND1
Where:
  CDK4:CCND1 = complex of CDK4, CCND1
References, PMID: 12006580, 8643455

Reaction 380: Phosphorylation
Inputs: MAPK14
Outputs: MAPK14 {phosphorylated}
Enzyme or catalyst: MAP3K7
References, PMID: 12589052

Reaction 381: Ubiquitination
Inputs: SMURF2
Outputs: SMURF2 {ubiquitinated lysine}
Location: cytoplasm
Enzyme or catalyst: SMURF2
References, PMID: 16061177

Reaction 382: Phosphorylation
Inputs: PARD6A
Outputs: PARD6A {O-phospho-serine at 345}
Location: plasma membrane
Enzyme or catalyst: TGFBR2
References, PMID: 15761148

Reaction 383: Phosphorylation
Inputs: MAPK8
Outputs: MAPK8 {phosphorylated}

Reaction 384: Acetylation
Inputs: SMAD3
Outputs: SMAD3 {acetylated residue}
Location: Nucleus
Enzyme or catalyst: EP300
References, PMID: 17074756

Reaction 385: Phosphorylation
Inputs: SMAD3
Outputs: SMAD3 {phosphorylated}
Enzyme or catalyst: MAPK8
References, PMID: 10601313

Reaction 386: Phosphorylation
Inputs: DAB2
Outputs: DAB2 {O-phospho-serine at 24}
Enzyme or catalyst: PRKCB1
References, PMID: 10542228

Reaction 387: Ubiquitination
Inputs: TGFBR1
Outputs: TGFBR1 {ubiquitinated lysine}
Enzyme or catalyst: SMAD7:SMURF1
References, PMID: 11278251

Reaction 388: Phosphorylation
Inputs: CDC2 (CDK1)
Outputs: CDC2 (CDK1) {O-phospho-threonine at 161, O-phospho-threonine at 14}
Enzyme or catalyst: TGFBR2
References, PMID: 9926943